NatA N-alpha-acetyltransferase complex
Organism: Drosophila melanogaster
Complex Portal accession: CPX-2334
Also called: NatA complex

N(alpha)-acetyltransferases responsible for the covalent attachment of an acetyl group (CH3CO) to the free alpha-amino group (NH3+) at the N-terminal end of a polypeptide, one of the most common co-translational modifications. This changes the electrostatic properties of proteins and therefore protein function, stability and localization. NatA co-translationally acetylates N-termini that bear a small amino acid (Ala, Ser, Thr, Cys, and occasionally Val and Gly), which is exposed after methionine cleavage by methionine aminopeptidases.

Gene Ontology: peptide alpha-N-acetyltransferase activity (GO:0004596); NatA complex (GO:0031415)

Components:
1. vnc (UniProt Q9VT75)
2. Naa15-16 (UniProt Q9VWI2)

EC: 2.3.1.255
Rhea reactions: Rhea 50508, Rhea 50496, Rhea 50516, Rhea 50500, Rhea 50504, Rhea 50512
Evidence: biological system reconstruction evidence based on inference from background scientific knowledge used in manual assertion (ECO:0005547)
References: PMID 26861501